Regulator: fenoterol
Type: chemical
Organism: Homo sapiens
Identifier: CHEBI:149226

Targets:
1. fenoterol (chemical) up-regulates the activity of ADRB1 by chemical activation. PMID 20590599
2. fenoterol (chemical) up-regulates the activity of ADRB2 by chemical activation. PMID 20590599
3. fenoterol (chemical) up-regulates the activity of ADRB3 by chemical activation. PMID 20590599